Kinase: PRKCQ (protein kinase C theta)
Species: Homo sapiens
Database: PhosphoSitePlus kinase-substrate dataset
Notation: residue and position, then seven residues on each side, with modifiable residues in lower case

Substrates (31):
- ARHGEF6 (Rac/Cdc42 guanine nucleotide exchange factor 6): S225 KSSERPLsPkAVkGF (in vivo and in vitro); S488 LSASPRMsGFIyQGk in PH (in vivo and in vitro)
- NKD2 (NKD inhibitor of Wnt signaling pathway 2): S31 FVASAYAsGRKGAEE (in vivo)
- FOSL1 (FOS like 1, AP-1 transcription factor subunit): S265 PSSDPLGsPtLLAL_ (in vivo); T230 tPSLtPFtPSLVFTY (in vivo); T223 HtPTLMTtPSLtPFt (in vivo)
- ICAM3 (intercellular adhesion molecule 3): S518 REHQRsGsyHVREEs (in vitro)
- IRS1 (insulin receptor substrate 1): S1101 GCRRRHssEtFsStP (in vitro); S1101 GCRRRHssEtFsStP (in vivo and in vitro, mouse kinase)
- LLGL1 (LLGL scribble cell polarity complex component 1): S663 LkKsLRQsFRRIRKs (in vivo); S673 RIRKsRVsGKKRAAN (in vivo); S655 GPLSRVKsLkKsLRQ (in vivo); S659 RVKsLkKsLRQsFRR (in vivo); S670 sFRRIRKsRVsGKKR (in vivo)
- RASGRP3 (RAS guanyl releasing protein 3): T133 YDWMRRVtQRKKVSK (in vivo and in vitro)
- PDPK1 (3-phosphoinositide dependent protein kinase 1): S241 skQARANsFVGtAQy in Pkinase (in vivo); S64 EPRPGAGsLQHAQPP (in vivo)
- CCDC88A (coiled-coil and HOOK domain protein 88A): S1690 LQQFLEEsNKLTSVQ (in vivo and in vitro)
- H3C1 (H3 clustered histone 1): S10 tkQtArkstGGkAPr in Histone (in vitro)
- CARD11 (caspase recruitment domain family member 11): S893 sPRLSRAsFLFGQLL (in vivo and in vitro); S559 QPPRsRssIMsITAE (in vitro)
- WIPF1 (WAS/WASL interacting protein family member 1): S488 RNESRSGsNRRErGA (in vivo)
- HPCAL1 (hippocalcin like 1): T149 EStPEKRtDKIFRQM in EF-hand_7 (in vivo)
- HABP4 (hyaluronan binding protein 4): T375 GRGARGGtRGGRGRI in IHABP4_N (in vitro); T354 RKPANDItSQLEINF in IHABP4_N (in vitro)
- PPP1R12A (protein phosphatase 1 regulatory subunit 12A): T853 PREKRRstGVsFWtQ (in vitro)
- KRAS (KRas proto-oncogene, GTPase): S181 GKKKKkKskTkCVIM (in vivo)
- RDX (radixin): T564 AGRDKyKtLRQIRQG in ERM_C (in vitro)
- RANGAP1 (Ran GTPase activating protein 1): S504 LMQKAFNsssFNSNT in RanGAP1_C (in vivo); S506 QKAFNsssFNSNTFL in RanGAP1_C (in vivo)
- HEXIM1 (HEXIM P-TEFb complex subunit 1): S158 KKHRRRPsKKKRHWk (in vivo and in vitro)
- BAD (BCL2 associated agonist of cell death): S75 EIRsRHssyPAGtED in Bcl-2_BAD (in vitro); S99 PFrGrsRsAPPNLWA in Bcl-2_BAD (in vitro)
- STK39 (serine/threonine kinase 39): S323 LCLQkDPskRPTAAE in Pkinase (in vitro); S309 MMKKyGKsFRkLLSL in Pkinase (in vitro)
- EZR (ezrin): T567 QGRDkyKtLRQIRQG in ERM_C (in vitro)
- PTPN7 (protein tyrosine phosphatase non-receptor type 7): S246 QYQEERRsVkHILFS in Y_phosphatase (in vitro); S44 RLQERrGsNVALMLD (in vitro)
- MSN (moesin): T558 LGRDKyKtLRQIRQG in ERM_C (in vitro)
- TBK1 (TANK binding kinase 1): S716 HILERFGsLTMDGGL (in vivo and in vitro)
- PRKCQ (protein kinase C theta): T219 SAINSREtMFHkERF (in vivo); T219 SAINSREtMFHkERF (in vitro, mouse kinase)
- RAPGEF2 (Rap guanine nucleotide exchange factor 2): S960 KKRVRRssFLNAKKL (in vivo and in vitro)
- PTPN6 (protein tyrosine phosphatase non-receptor type 6): S591 DKEKsKGsLKRK___ (in vivo)
- CBLB (Cbl proto-oncogene B): S282 KysTKPGsYIFRLSC in Cbl_N3 (in vitro)
- RASGRP1 (RAS guanyl releasing protein 1): T184 RDWSRKLtQRIKSNT (in vivo)
- NR2F6 (nuclear receptor subfamily 2 group F member 6): S83 CKSFFKRsIRRNLsY in zf-C4 (in vitro)
